MNXR151579: aryl-aldehyde:NADP+ oxidoreductase (ATP-forming)

Reaction: diphosphate (MNXM11) + benzaldehyde (MNXM371) + NADP(+) (MNXM5) + AMP (MNXM728294) + H2O (WATER) = ATP (MNXM3) + NADPH (MNXM738702) + Aromatic acid (MNXM91133)
Not balanced or not checked.
Compounds:
- diphosphate (MNXM11; chebi:33019), HO7P2, charge -3, SMILES [H]OP(=O)([O-])OP(=O)([O-])[O-]
- benzaldehyde (MNXM371; chebi:17169), C7H6O, charge 0, SMILES O=CC1=CC=CC=C1
- NADP(+) (MNXM5; chebi:58349), C21H25N7O17P3, charge -3, SMILES NC(=O)C1=CC=C[N+]([C@@H]2O[C@H](COP(=O)([O-])OP(=O)([O-])OC[C@H]3O[C@@H](N4C=NC5=C4N=CN=C5N)[C@H](OP(=O)([O-])[O-])[C@@H]3O)[C@@H](O)[C@H]2O)=C1
- AMP (MNXM728294; chebi:456215), C10H12N5O7P, charge -2, SMILES NC1=NC=NC2=C1N=CN2[C@@H]1O[C@H](COP(=O)([O-])[O-])[C@@H](O)[C@H]1O
- H2O (WATER; mnx:WATER), H2O, charge 0, SMILES [H]O[H]
- ATP (MNXM3; chebi:30616), C10H12N5O13P3, charge -4, SMILES NC1=NC=NC2=C1N=CN2[C@@H]1O[C@H](COP(=O)([O-])OP(=O)([O-])OP(=O)([O-])[O-])[C@@H](O)[C@H]1O
- NADPH (MNXM738702; chebi:57783), C21H26N7O17P3, charge -4, SMILES NC(=O)C1=CN([C@@H]2O[C@H](COP(=O)([O-])OP(=O)([O-])OC[C@H]3O[C@@H](N4C=NC5=C4N=CN=C5N)[C@H](OP(=O)([O-])[O-])[C@@H]3O)[C@@H](O)[C@H]2O)C=CC1
- Aromatic acid (MNXM91133; seedM:cpd11694)
EC numbers: 1.2.1.30 (carboxylate reductase (NADP(+)))

The same reaction in each source database:
- ModelSEED rxn06010 (aryl-aldehyde:NADP+ oxidoreductase (ATP-forming)): H2O + NADP + PPi + AMP + Aromatic aldehyde = ATP + NADPH + H+ + Aromatic acid
